Decrease, circulating testosterone levels leads to Decrease, dihydrotestosterone (DHT) levels
Key event relationship 2126, AOP-Wiki
Upstream event: Decrease, circulating testosterone levels
Downstream event: Decrease, dihydrotestosterone (DHT) levels

Taxa (evidence): Vertebrates (high)
Life stages: During development and at adulthood (high)
Sex: Mixed (high)

Part of:
- Inhibition of 17α-hydrolase/C 10,20-lyase (Cyp17A1) activity leads to birth reproductive defects (cryptorchidism) in male (mammals) (AOP 288)

Description:
Testosterone (T) and dihydrotestosterone (DHT) are androgens that are involved in numerous developmental and functional processes across animal taxa. In vertebrates, testosterone can be aromatized into estrogens catalyzed by the enzyme aromatase (CYP19) or be metabolized to DHT by the enzyme 5α-reductase (Azzouni et al., 2012; Naamneh Elzenaty et al., 2022; Swerdloff et al., 2017). Both T and DHT binds to the androgen receptor (AR), but with different affinities. DHT has a higher affinity for the AR than T. DHT also has a longer half-life and slower dissociation rate than T and cannot be aromatized into estrogens (Gerald & Raj, 2022; Naamneh Elzenaty et al., 2022; Swerdloff et al., 2017).
During mammalian development, T is primarily produced by the fetal testes and is needed for differentiation of the Wolffian ducts, the epididymis, and the ejaculatory duct. In pubertal and adult mammals, T is produced by the testes, the ovaries (although at a much lower level), and the adrenal glands (Ogino et al., 2011; Rey, 2021). In peripheral tissues (i.e. relative to the testes), DHT is converted from T by 5α-reductase to induce the differentiation of the urogenital sinus and genital tubercle to form the prostate, penis, scrotum and urethra (Swerdloff et al., 2017). Both androgens are essential for masculinization, sexual development, and fertility.

Evidence collection:
This KER is considered canonical knowledge and supporting literature was mainly sourced from key review articles from the open literature.

Biological plausibility:
The biological plausibility for this KER is considered high
It is well established that DHT is synthesized from circulating T. 5α-reductase is the enzyme responsible for the conversion of T into DHT. Multiple isoforms of this enzyme are expressed in different tissues. Expression of 5α-reductase in peripheral tissues dictates where DHT will be formed from circulating T (Azzouni et al., 2012; Swerdloff et al., 2017).
Since T can be converted to DHT, it stands to reason that a lack of T can lead to a lack of DHT. Therefore, if there is a marked reduction in the availability of T, it can be surmised that DHT levels are consequently affected. However, to what extent T needs to be diminished in tissues before there is a functionally relevant decrease in DHT is largely unknown. In addition, the quantitative relationship between substrate (T) availability and levels of synthesized DHT is not well characterized in tissues in vivo. Notably, DHT can be produced via other steroid intermediates through the ‘backdoor pathway’ in mammals such as marsupials and humans (Renfree & Shaw 2023).

Empirical evidence:
The empirical evidence for this KER is considered moderate
As per Table 1, empirical data exists for effects on both T and DHT following chemical exposures, but it is not always possible to deduce if the reduction in DHT is a direct consequence of reduced T or because of other mechanisms such as e.g. interference with 5α-reductase. However, some studies do include 5α-reductase mRNA expression or measure the ratio of T/DHT which if unchanged, indicates that the decrease would most likely be due to decrease in T availability.
Table 1
Compound | Species | Effect level | KE: testosterone, decrease | KE: DHT, decrease | Details | References
DEHP | rat | LOEL = 117 mg/kg/day | Significant decrease day 1, 2, 3: from 4 to 2 ng/testis | Significant decrease day 1 from 2.5 to 1 ng/testis | In utero exposure, fetal testes ex vivo from GD20 rats. | (Culty et al., 2008)
Ibuprofen | human | One concentration tested: 10-5M | 48h: significant decrease -36.8% | 48h: significant decrease -70.2% | Human fetal testes explants, measurements were done using the exposure media. No effect on SRD5A3 mRNA levels (5α-R3) | (Ben Maamar et al., 2017)
Rosiglitazone | human | One concentration tested: 8mg/day | significant decrease of production rates 318±62 µg/h to 272±72 µg/h | significant decrease of production rates 21±6 µg/h to 17±5 µg/h | Serum levels after 7 days of treatment in healthy men: “Calculated from the product of the known infusion rate (Rt) and the ratio of tracer infusate enrichment (Et) to tracer dilution in the plasma” Ratio T/DHT remained unchanged. | (Vierhapper et al., 2003)
PTU | rats | One concentration tested: 240 mg/kg/day | significant decrease ˜2ng/ml to 0.15ng/ml | significant decrease ˜0.5ng/ml to 0.17ng/ml | Oral exposure of 14day old rats treated until day 51. Serum testosterone and DHT measured | (Marty et al., 2001)(
Dibutyltin | Carp fish | One concentration tested: 100µM | significant decrease -16% | significant decrease -24% | Gonad microsomes. Dibultyltin inhibited 5α-reductase, whichdecreases possibility that this is solely due to decrease of testosterone | (Thibaut & Porte, 2004)
TCDD | rats | Effects observed at 15µg/kg | significant decrease -90% | significant decrease -75% | Oral exposure of 66-68 day old rats. Serum or plasma measurements. Dose dependent decrease of both was observed. Ratio T/DHT indicates effect is due to reduced testosterone. | (Moore et al., 1985)
Dose concordance:
All the exposure data shown above indicates dose-concordance, since the same concentration tested affects both the upstream and downstream key event.
Other evidence
One study focused on the condition Leydig cell hypoplasia (LCH) in one patient. This patient had mutations in the LHCGR, and when measuring the levels of testosterone and DHT before and after hCG stimulation a decrease in both levels under the normal range were observed, even with hCG stimulation (Xu et al., 2018).

Uncertainties and inconsistencies:
The levels of T do not always reflect the levels of DHT. T is also converted to estradiol (Naamneh Elzenaty et al., 2022). Therefore, the decrease in T may lead to a decrease in estradiol while DHT levels remain unchanged.
Several studies have shown the existence of an alternative (‘backdoor’) pathway for DHT synthesis that is independent of T in marsupials and humans, but not in rodents (Marilyn B. Renfree et al., 1995). Instead of proceeding through the canonical pathway, progesterone or 17-OH progesterone, can be converted into allopregnanolone and 17OH-allopregnanolone. 17-OH allopregnanolone is then converted into androsterone leading to androstanediol that can finally be oxidized to produce DHT. Therefore, through this pathway, DHT can be synthesized without the presence of T (Auchus, 2004; Miller & Auchus, 2019).

Response-response relationship:
The response-response relationship is not clearly established.

Time scale:
Different time scales have been observed in the studies above, the shortest one found being 48h. With Ibuprofen treatment, a decrease in both testosterone and DHT was observed after 48h in human fetal explant’s exposure media (Ben Maamar et al., 2017). However, it is not evident that this effect is direct and only due to a decrease in T.

Feedback loops:
Activity of 5α-reductase type 1 and 2: The activity of this enzyme determines how much T is converted into DHT. There are two isomers, with type 2 being the primary isomer expressed in DHT target organs. In deficiencies of this enzyme, there are studies that observe maintained DHT levels. This indicates that the type 1 enzyme can take over if needed (Azzouni et al., 2012).
Conversion of T to estradiol (E2): Aromatase can convert T into estrogens. The activity of this enzyme may push towards a decrease of T levels and an increase in estrogen levels without necessarily affecting DHT levels (Naamneh Elzenaty et al., 2022).
Hypothalamus-pituitary-gonadal (HPG) axis: Like most sex steroids, T production is controlled by the HPG axis during puberty and adulthood, but also during certain periods of development. For humans, the HPG axis is active following birth between 1-3 months in both males and females. Increase of LH and FSH are observed in infants up to 4-6months old. This stage is also known as the minipuberty (Lanciotti et al., 2018; Renault et al., 2020). Once GnRH is released from the hypothalamus, the pituitary gland secretes LH in pulses, which then stimulates the cells in the testes to produce T. A negative feedback loop can then occur, where testosterone then inhibits the release of GnRH and LH, in turn slowing down T production (Gerald & Raj, 2022; Naamneh Elzenaty et al., 2022; Nef & Parada, 2000).

Taxonomic applicability:
T and DHT are androgens present in all vertebrates. They play a role in development and fertility in both males and females (Ogino et al., 2011; Prizant et al., 2014; Rey, 2021; Swerdloff et al., 2017). All tissues expressing 5α-reductase are applicable to this KER (Azzouni et al., 2012).

References:
Auchus, R. J. (2004). The backdoor pathway to dihydrotestosterone. Trends in Endocrinology & Metabolism, 15(9), 432–438. https://doi.org/10.1016/j.tem.2004.09.004
Azzouni, F., Godoy, A., Li, Y., & Mohler, J. (2012). The 5 Alpha-Reductase Isozyme Family: A Review of Basic Biology and Their Role in Human Diseases. Advances in Urology, 2012, 1–18. https://doi.org/10.1155/2012/530121
Ben Maamar, M., Lesné, L., Hennig, K., Desdoits-Lethimonier, C., Kilcoyne, K. R., Coiffec, I., Rolland, A. D., Chevrier, C., Kristensen, D. M., Lavoué, V., Antignac, J.-P., Le Bizec, B., Dejucq-Rainsford, N., Mitchell, R. T., Mazaud-Guittot, S., & Jégou, B. (2017). Ibuprofen results in alterations of human fetal testis development. Scientific Reports, 7(1), 44184. https://doi.org/10.1038/srep44184
Culty, M., Thuillier, R., Li, W., Wang, Y., Martinez-Arguelles, D. B., Benjamin, C. G., Triantafilou, K. M., Zirkin, B. R., & Papadopoulos, V. (2008). In Utero Exposure to Di-(2-ethylhexyl) Phthalate Exerts Both Short-Term and Long-Lasting Suppressive Effects on Testosterone Production in the Rat1. Biology of Reproduction, 78(6), 1018–1028. https://doi.org/10.1095/biolreprod.107.065649
Gerald, T., & Raj, G. (2022). Testosterone and the Androgen Receptor. Urologic Clinics of North America, 49(4), 603–614. https://doi.org/10.1016/j.ucl.2022.07.004
Lanciotti, L., Cofini, M., Leonardi, A., Penta, L., & Esposito, S. (2018). Up-To-Date Review About Minipuberty and Overview on Hypothalamic-Pituitary-Gonadal Axis Activation in Fetal and Neonatal Life. Frontiers in Endocrinology, 9. https://doi.org/10.3389/fendo.2018.00410
Marilyn B. Renfree, Jenny L. Harry, & Geoffrey Shaw. (1995). The marsupial male: a role model for sexual development. Philosophical Transactions of the Royal Society of London. Series B: Biological Sciences, 350(1333), 243–251. https://doi.org/10.1098/rstb.1995.0158
Marty, M. S., Crissman, J. W., & Carney, E. W. (2001). Evaluation of the Male Pubertal Assay’s Ability to Detect Thyroid Inhibitors and Dopaminergic Agents. Toxicological Sciences, 60(1), 63–76. https://doi.org/10.1093/toxsci/60.1.63
Miller, W. L., & Auchus, R. J. (2019). The “backdoor pathway” of androgen synthesis in human male sexual development. PLOS Biology, 17(4), e3000198. https://doi.org/10.1371/journal.pbio.3000198
Moore, R. W., Potter, C. L., Theobald, H. M., Robinson, J. A., & Peterson, R. E. (1985). Androgenic deficiency in male rats treated with 2,3,7,8-tetrachlorodibenzo-p-dioxin. Toxicology and Applied Pharmacology, 79(1), 99–111. https://doi.org/10.1016/0041-008X(85)90372-2
Naamneh Elzenaty, R., du Toit, T., & Flück, C. E. (2022). Basics of androgen synthesis and action. Best Practice & Research Clinical Endocrinology & Metabolism, 36(4), 101665. https://doi.org/10.1016/j.beem.2022.101665
Nef, S., & Parada, L. F. (2000). Hormones in male sexual development. Genes & Development, 14(24), 3075–3086. https://doi.org/10.1101/gad.843800
Ogino, Y., Miyagawa, S., Katoh, H., Prins, G. S., Iguchi, T., & Yamada, G. (2011). Essential functions of androgen signaling emerged through the developmental analysis of vertebrate sex characteristics. Evolution & Development, 13(3), 315–325. https://doi.org/10.1111/j.1525-142X.2011.00482.x
Prizant, H., Gleicher, N., & Sen, A. (2014). Androgen actions in the ovary: balance is key. Journal of Endocrinology, 222(3), R141–R151. https://doi.org/10.1530/JOE-14-0296
Renault, C. H., Aksglaede, L., Wøjdemann, D., Hansen, A. B., Jensen, R. B., & Juul, A. (2020). Minipuberty of human infancy – A window of opportunity to evaluate hypogonadism and differences of sex development? Annals of Pediatric Endocrinology & Metabolism, 25(2), 84–91. https://doi.org/10.6065/apem.2040094.047
Renfree, M., & Shaw G. (2023). The alternate pathway of androgen metabolism and window of sensitivity. Journal of Endocrinology, JOE-22-0296, https://doi.org/10.1530/JOE-22-0296
Rey, R. A. (2021). The Role of Androgen Signaling in Male Sexual Development at Puberty. Endocrinology, 162(2). https://doi.org/10.1210/endocr/bqaa215
Swerdloff, R. S., Dudley, R. E., Page, S. T., Wang, C., & Salameh, W. A. (2017). Dihydrotestosterone: Biochemistry, Physiology, and Clinical Implications of Elevated Blood Levels. Endocrine Reviews, 38(3), 220–254. https://doi.org/10.1210/er.2016-1067
Thibaut, R., & Porte, C. (2004). Effects of endocrine disrupters on sex steroid synthesis and metabolism pathways in fish. The Journal of Steroid Biochemistry and Molecular Biology, 92(5), 485–494. https://doi.org/10.1016/j.jsbmb.2004.10.008
Vierhapper, H., Nowotny, P., & Waldhäusl, W. (2003). Reduced production rates of testosterone and dihydrotestosterone in healthy men treated with rosiglitazone. Metabolism, 52(2), 230–232. https://doi.org/10.1053/meta.2003.50028
Xu, Y., Chen, Y., Li, N., Hu, X., Li, G., Ding, Y., Li, J., Shen, Y., Wang, X., & Wang, J. (2018). Novel compound heterozygous variants in the LHCGR gene identified in a subject with Leydig cell hypoplasia type 1. Journal of Pediatric Endocrinology and Metabolism, 31(2), 239–245. https://doi.org/10.1515/jpem-2016-0445